# CACNA1D
Type: protein
Organism: Homo sapiens
Identifier: Q01668
Protein name: Voltage-dependent L-type calcium channel subunit alpha-1D

Targets:
CACNA1D up-regulates Excitatory_synaptic_transmission (phenotype) (indirect). PMID 30849329
CACNA1D up-regulates the quantity of calcium(2+) (small molecule) by relocalization. PMID 28642685, PMID 30849329